MNXR112442: dimethylallyl-diphosphate:leachianone-G 2''-dimethylallyltransferase

Reaction: diphosphate + sophoraflavanone G = dimethylallyl diphosphate + leachianone G
Mass and charge balanced.
Compounds:
- diphosphate (MNXM11; chebi:33019), HO7P2, charge -3, SMILES [H]OP(=O)([O-])OP(=O)([O-])[O-]
- sophoraflavanone G (MNXM736977; chebi:50209), C25H28O6, charge 0, SMILES C=C(C)[C@H](CC=C(C)C)CC1=C2O[C@H](C3=CC=C(O)C=C3O)CC(=O)C2=C(O)C=C1O
- dimethylallyl diphosphate (MNXM132; chebi:57623), C5H9O7P2, charge -3, SMILES CC(C)=CCOP(=O)([O-])OP(=O)([O-])[O-]
- leachianone G (MNXM2250; chebi:50208), C20H20O6, charge 0, SMILES CC(C)=CCC1=C2O[C@H](C3=CC=C(O)C=C3O)CC(=O)C2=C(O)C=C1O
EC numbers: 2.5.1.71 (leachianone-G 2''-dimethylallyltransferase)

The same reaction in each source database:
- KEGG R08952 (dimethylallyl-diphosphate:leachianone-G 2''-dimethylallyltransferase): Dimethylallyl diphosphate + Leachianone G <=> Diphosphate + Sophoraflavanone G
- MetaCyc 2.5.1.71-RXN: H+ + prenyl diphosphate + leachianone G => diphosphate + sophoraflavanone G
- Rhea 10852: leachianone G + dimethylallyl diphosphate = sophoraflavanone G + diphosphate
- ModelSEED rxn14090 (dimethylallyl-diphosphate:leachianone-G 2''-dimethylallyltransferase; LG 2''-dimethylallyltransferase; LGDT; R08952; leachianone G 2''-dimethylallyltransferase; leachianone-G 2''-dimethylallyltransferase): DMAPP + Leachianone G = PPi + H+ + Sophoraflavanone G
- ModelSEED rxn17650 (leachianone-G 2''-dimethylallyltransferase; 2.5.1.71-RXN.d; LG 2''-dimethylallyltransferase; LGDT; dimethylallyl-diphosphate:leachianone-G 2''-dimethylallyltransferase; leachianone G 2''-dimethylallyltransferase): DMAPP + Leachianone G = PPi + H+ + Sophoraflavanone G
